Salb-GEM: Phenylpropanoid biosynthesis
Organism: Streptomyces albus J1074
1 reaction and 1 gene.
The model file names no subsystems; reactions are grouped by the subsystem or pathway that their identifiers have in BiGG, VMH, KEGG or MetaCyc, so a group may be only a fragment of its pathway.

1. beta-D-Glucosyl-2-coumarinate glucohydrolase, EC 3.2.1.21
   H2O + cis-beta-D-Glucosyl-2-hydroxycinnamate <-> D-Glucose + cis-2-Hydroxycinnamate  (cytoplasm)
   Genes: XNR_3888
   Note: Additional reactions based on new genes from KEGG